# methylitaconate Delta-isomerase
EC 5.3.3.6
Class: Isomerases > Intramolecular oxidoreductases > Transposing C=C bonds
Systematic name: methylitaconate Delta2-Delta3-isomerase
Also called: methylitaconate isomerase

[Reaction]
* methylitaconate = 2,3-dimethylmaleate

[Reactions in KEGG]
* Methylitaconate <=> 2,3-Dimethylmaleate (R03070)

[Substrates]
* methylitaconate

[Products]
* 2,3-dimethylmaleate

[Pathways]
* Nicotinate and nicotinamide metabolism (map00760)
* Microbial metabolism in diverse environments (map01120)

[Orthologs]
* methylitaconate Delta-isomerase (mii, K20451)

[History]
* EC 5.3.3.6 created 1972

[References]
* Kung HF and Stadtman TC. Nicotinic acid metabolism. VI. Purification and properties of alpha-methyleneglutarate mutase (B 12-dependent) and methylitaconate isomerase. J Biol Chem 246:3378-88 (1971) PMID:5574401
